MNXR134583: reaction in the MetaNetX namespace

Reaction: diphosphate (MNXM11) + (-)-beta-phellandrene (MNXM1371159) + all-trans-heptaprenyl diphosphate (MNXM731634) = all-trans-octaprenyl diphosphate (MNXM1372305) + isopentenyl diphosphate (MNXM83)
Mass and charge balanced.
EC numbers: 2.5.1.11 (Transferred entry: 2.5.1.84 and 2.5.1.85)

The same reaction in each source database:
- ModelSEED rxn03890: Isopentenyldiphosphate + Farnesylfarnesylgeraniol = PPi + H+ + all-trans-Heptaprenyl diphosphate + (-)-beta-Phellandrene
